nilotinib
Type: chemical
Organism: Homo sapiens
Identifier: CHEBI:52172

Targets:
nilotinib (chemical) down-regulates the activity of ABL1 by chemical inhibition. PMID 22037378
nilotinib (chemical) down-regulates the activity of BCR-ABL (fusion protein) by chemical inhibition. PMID 19108785, PMID 23409026
nilotinib (chemical) down-regulates BCR-ABL (fusion protein) by chemical inhibition. Other
nilotinib (chemical) down-regulates the activity of KIT by chemical inhibition. PMID 22037378
nilotinib (chemical) down-regulates the activity of PDGFRA by chemical inhibition. PMID 22037378
nilotinib (chemical) down-regulates the activity of PDGFRB by chemical inhibition. PMID 22037378